TIMELESS: innate immunity interactions
Curated in InnateDB. Organism: Homo sapiens.

TIMELESS interacts with E2F1 (physical association; TIMELESS dna). chromatin immunoprecipitation assay, epithelial cell, breast adenocarcinoma cell line, PMID 21310950